Compound: (5Z)-11alpha-Hydroxy-9,15-dioxoprostanoate
KEGG compound C04671
Also called: 15-Keto-13,14-dihydroprostaglandin E2

Properties
* Formula: C20H32O5
* Exact mass: 352.2250
* Mol weight: 352.46

Reactions
* (5Z)-11alpha-Hydroxy-9,15-dioxoprostanoate + NAD+ <=> (5Z,13E)-11alpha-Hydroxy-9,15-dioxoprost-5,13-dienoate + NADH + H+ (R04556, EC 1.3.1.48)
* (5Z)-11alpha-Hydroxy-9,15-dioxoprostanoate + NADP+ <=> (5Z,13E)-11alpha-Hydroxy-9,15-dioxoprost-5,13-dienoate + NADPH + H+ (R04557, EC 1.3.1.48)

Pathways
* Arachidonic acid metabolism (map00590)

Classification
* Lipids > FA  Fatty acyls > FA03 Eicosanoids > FA0301 Prostaglandins

Cross-references
* CAS: 363-23-5
* PubChem: 7252
* ChEBI: 15550
* LIPIDMAPS: LMFA03010031
* J-GLOBAL: J264.983G
